Causal activity model. Organism: Homo sapiens.

1. beta-N-acetylhexosaminidase activity, enabled by beta-N-acetylhexosaminidase complex (made of HEXA, HEXB) [PMID 4346630]
   N-acetyl-beta-D-galactosaminyl-(1->3)-alpha-D-galactosyl-(1->4)-beta-D-galactosyl-(1->4)-beta-D-glucosyl-(1<->1')-ceramide (located in endolysosomal intralumenal vesicle membrane) => alpha-D-galactosyl-(1->4)-beta-D-galactosyl-(1->4)-beta-D-glucosyl-(1<->1)-ceramide (located in endolysosomal intralumenal vesicle membrane) + N-acetyl-beta-D-galactosamine (located in endolysosome lumen) [PMID 4346630]
   occurs in: endolysosome lumen [PMID 27498570]
   part of: glycosphingolipid catabolic process [PMID 8123671]

2. lipid chaperone activity, enabled by PSAP [PMID 8804427]
   alpha-D-galactosyl-(1->4)-beta-D-galactosyl-(1->4)-beta-D-glucosyl-(1<->1)-ceramide (located in endolysosomal intralumenal vesicle membrane) => alpha-D-galactosyl-(1->4)-beta-D-galactosyl-(1->4)-beta-D-glucosyl-(1<->1)-ceramide (located in endolysosomal intralumenal vesicle membrane) [PMID 17954913, PMID 38617236]
   occurs in: endolysosomal intralumenal vesicle membrane [PMID 27498570]
   part of: glycosphingolipid catabolic process [PMID 8804427]

3. alpha-galactosidase activity, enabled by GLA [PMID 8804427]
   alpha-D-galactosyl-(1->4)-beta-D-galactosyl-(1->4)-beta-D-glucosyl-(1<->1)-ceramide (located in endolysosomal intralumenal vesicle membrane) => beta-D-galactosyl-(1->4)-beta-D-glucosyl-(1<->1)-ceramide (located in endolysosomal intralumenal vesicle membrane) + D-galactopyranose (located in endolysosome lumen) [PMID 8804427]
   occurs in: endolysosome lumen [PMID 27498570]
   part of: glycosphingolipid catabolic process [PMID 27211852]

4. lipid chaperone activity, enabled by PSAP [PMID 8200356]
   beta-D-galactosyl-(1->4)-beta-D-glucosyl-(1<->1)-ceramide (located in endolysosomal intralumenal vesicle membrane) => beta-D-galactosyl-(1->4)-beta-D-glucosyl-(1<->1)-ceramide (located in endolysosomal intralumenal vesicle membrane) [PMID 17954913]
   occurs in: endolysosomal intralumenal vesicle membrane [PMID 27498570]
   part of: glycosphingolipid catabolic process [PMID 8200356]

5. beta-galactosidase activity, enabled by GLB1 [PMID 8200356]
   beta-D-galactosyl-(1->4)-beta-D-glucosyl-(1<->1)-ceramide (located in endolysosomal intralumenal vesicle membrane) => beta-D-glucosyl-N-acylsphingosine (located in endolysosomal intralumenal vesicle membrane) + D-galactopyranose (located in endolysosome lumen) [PMID 24737316, PMID 8200356]
   occurs in: endolysosome lumen [PMID 27498570]
   part of: glycosphingolipid catabolic process [PMID 8200356]

6. glucosylceramidase activity, enabled by GBA1 [PMID 9201993]
   beta-D-glucosyl-N-acylsphingosine (located in endolysosomal intralumenal vesicle membrane) => N-acylsphingosine (located in endolysosomal intralumenal vesicle membrane) + D-glucopyranose (located in endolysosome lumen) [PMID 9201993]
   occurs in: endolysosome lumen [PMID 27498570]
   part of: glycosphingolipid catabolic process [PMID 9201993]

7. lipid chaperone activity, enabled by PSAP [PMID 29692406]
   N-acylsphingosine (located in endolysosomal intralumenal vesicle membrane) => N-acylsphingosine (located in endolysosomal intralumenal vesicle membrane) [PMID 29692406]
   occurs in: endolysosomal intralumenal vesicle membrane [PMID 27498570]
   part of: sphingolipid catabolic process [PMID 29692406]

8. N-acylsphingosine amidohydrolase activity, enabled by ASAH1 [PMID 29692406]
   N-acylsphingosine (located in endolysosomal intralumenal vesicle membrane) => sphingosine(1+) (located in endolysosomal intralumenal vesicle membrane) + fatty acid anion (located in endolysosomal intralumenal vesicle membrane) [PMID 11451951]
   occurs in: endolysosome lumen [PMID 27498570]
   part of: sphingolipid catabolic process [PMID 29692406]

9. lipid chaperone activity, enabled by PSAP [PMID 17954913]
   beta-D-glucosyl-N-acylsphingosine (located in endolysosomal intralumenal vesicle membrane) => beta-D-glucosyl-N-acylsphingosine (located in endolysosomal intralumenal vesicle membrane) [PMID 17954913]
   occurs in: endolysosomal intralumenal vesicle membrane [PMID 27498570]
   part of: glycosphingolipid catabolic process [PMID 17954913]

Gene products: ASAH1, GBA1, GLA, GLB1, HEXA, HEXB, PSAP

Model: Endolysosomal degradation of Gb4 (Human)